MNXR115867: ethanolaminephosphotransferase

Reaction: CMP + H(+) + a phosphatidylethanolamine = CDP-ethanolamine + a 1,2-diacyl-sn-glycerol
Mass and charge balanced.
Compounds:
- CMP (MNXM1103302; chebi:60377), C9H12N3O8P, charge -2, SMILES NC1=NC(=O)N([C@@H]2O[C@H](COP(=O)([O-])[O-])[C@@H](O)[C@H]2O)C=C1
- H(+) (MNXM1; mnx:PROTON), H, charge 1, SMILES [H+]
- a phosphatidylethanolamine (MNXM734020; metacycM:L-1-PHOSPHATIDYL-ETHANOLAMINE), C7H12NO8P*2, charge 0, SMILES [*]C(=O)OC[C@H](COP(=O)([O-])OCC[NH3+])OC([*])=O
- CDP-ethanolamine (MNXM1103456; chebi:57876), C11H19N4O11P2, charge -1, SMILES NC1=NC(=O)N([C@@H]2O[C@H](COP(=O)([O-])OP(=O)([O-])OCC[NH3+])[C@@H](O)[C@H]2O)C=C1
- a 1,2-diacyl-sn-glycerol (MNXM738562; metacycM:DIACYLGLYCEROL), C5H6O5*2, charge 0, SMILES [*]C(=O)OC[C@H](CO)OC([*])=O
EC numbers: 2.7.8.1 (ethanolaminephosphotransferase)

The same reaction in each source database:
- MetaCyc ETHANOLAMINEPHOSPHOTRANSFERASE-RXN: a 1,2-diacyl-sn-glycerol + CDP-ethanolamine => a phosphatidylethanolamine + CMP + H+
